Reaction catalysed:
- a (2S)-flavan-4-one + 2-oxoglutarate + O2 = a (2R,3R)-dihydroflavonol + succinate + CO2
Rhea reactions: a (2S)-flavan-4-one + 2-oxoglutarate + O2 = a (2R,3R)-dihydroflavonol + succinate + CO2 (RHEA:18621)
Cofactors recorded on its proteins: L-ascorbate (22), Fe(2+) (15), Fe cation (7)
Pathways recorded on its proteins:
- Secondary metabolite biosynthesis; flavonoid biosynthesis (20)
- Flavonoid metabolism (2)

Swiss-Prot proteins (22 in 14 organisms):
- Arabidopsis thaliana (Mouse-ear cress): F3H (Q9S818), FLS1 (Q96330)
- Callistephus chinensis (China aster) (Callistemma chinense): FHT (Q05963)
- Citrus unshiu (Satsuma mandarin) (Citrus nobilis var. unshiu): FLS (Q9ZWQ9)
- Crocosmia x crocosmiiflora (Montbretia) (Crocosmia aurea x Crocosmia pottsii): F3H-1 (A0A4D6Q9B0), F3H-2 (A0A4D6Q4T7)
- Dianthus caryophyllus (Carnation) (Clove pink): FHT (Q05964)
- Eustoma russellianum (Showy prairie gentian) (Eustoma grandiflorum): FLS (Q9M547)
- Hordeum vulgare (Barley): P28038
- Malus domestica (Apple) (Pyrus malus): Q06942, FLS (Q9XHG2)
- Matthiola incana (Common stock) (Cheiranthus incanus): FHT (Q05965), O04395
- Oryza sativa subsp. japonica (Rice): F3H-1 (Q7XM21), F3H-2 (Q8W2X5), F3H-3 (Q7XR84)
- Petroselinum crispum (Parsley) (Petroselinum hortense): FHT (Q7XZQ7), FLS (Q7XZQ6)
- Petunia hybrida (Petunia): AN3 (Q07353), FL (Q07512)
- Solanum tuberosum (Potato): Q41452
- Vitis vinifera (Grape): F3H (P41090)

This is EC 1.14.11.9, flavanone 3-dioxygenase.
Other names: (2S)-flavanone 3-hydroxylase; flavanone 3beta-hydroxylase; flavanone 3-hydroxylase; flavanone synthase I; naringenin 3-dioxygenase; naringenin 3-hydroxylase
Class: Oxidoreductases (EC 1.-.-.-) > Acting on paired donors, with incorporation or reduction of molecular oxygen. The oxygen incorporated need not be derived from O2 (EC 1.14.-.-) > With 2-oxoglutarate as one donor, and incorporation of one atom each of oxygen into both donors (EC 1.14.11.-)
Comments:
- This plant enzyme catalyzes an early step in the flavonoid biosynthesis pathway, leading to the production of flavanols and anthocyanins.
- Substrates include (2S)-naringenin, (2S)-eriodictyol, (2S)-dihydrotricetin and (2S)-pinocembrin.
- Some enzymes are bifuctional and also catalyze EC 1.14.20.6.
